Candidate Homo sapiens genes, from OCR of the figure and alias matching: CES4A, CES2, CES3, CES1, CES5A

Caption: Synthesis pathway of biotin as it is known for Bacteria. In E. coli, BioC and BioH provide the pimeloyl moiety. In Bacillus spp., BioW produces the precursor molecule for biotin. The other genes bioFADB synthesizing the two fused rings and finally biotin are highly conserved. E. coli BioF can convert both pimeloyl-CoA and -ACP while Bacillus subtilis BioF can only accept pimeloyl-CoA.
Paper: The Thaumarchaeon N. gargensis carries functional bioABD genes and has a promiscuous E. coli ΔbioH-complementing esterase EstN1. Jennifer Chow, et al. Sci Rep. 2018;8:13823. PMC6138646, F1
Pathway figure: Synthesis pathway of biotin as it is known for Bacteria
